MNXR174649: Mg2+-ATPase

Reaction: H(+) [side 1] + 1-(15Z-tetracosenoyl)-2-(9Z,12Z-octadecadienoyl)-sn-glycero-3-phosphoethanolamine [side 2] + ADP [side 1] + phosphate [side 1] = 1-(15Z-tetracosenoyl)-2-(9Z,12Z-octadecadienoyl)-sn-glycero-3-phosphoethanolamine [side 1] + ATP [side 1] + H2O [side 1]
Mass and charge balanced. Transport between compartments.
Compounds:
- H(+) (MNXM1; mnx:PROTON), H, charge 1, SMILES [H+]
- 1-(15Z-tetracosenoyl)-2-(9Z,12Z-octadecadienoyl)-sn-glycero-3-phosphoethanolamine (MNXM32639; slm:000031972), C47H88NO8P, charge 0, SMILES CCCCC/C=C\C/C=C\CCCCCCCC(=O)O[C@H](COC(=O)CCCCCCCCCCCCC/C=C\CCCCCCCC)COP(=O)([O-])OCC[NH3+]
- ADP (MNXM40333; chebi:456216), C10H12N5O10P2, charge -3, SMILES NC1=NC=NC2=C1N=CN2[C@@H]1O[C@H](COP(=O)([O-])OP(=O)([O-])[O-])[C@@H](O)[C@H]1O
- phosphate (MNXM9; chebi:43474), HO4P, charge -2, SMILES [H]OP(=O)([O-])[O-]
- ATP (MNXM3; chebi:30616), C10H12N5O13P3, charge -4, SMILES NC1=NC=NC2=C1N=CN2[C@@H]1O[C@H](COP(=O)([O-])OP(=O)([O-])OP(=O)([O-])[O-])[C@@H](O)[C@H]1O
- H2O (WATER; mnx:WATER), H2O, charge 0, SMILES [H]O[H]
EC numbers: 3.6.3.1 (Transferred entry: 7.6.2.1)

The same reaction in each source database:
- ModelSEED rxn18322 (Mg2+-ATPase; 3.6.3.1-RXN.ce.metaexp.CPD-8394_CPD-8394; ATP phosphohydrolase (phospholipid-flipping); aminophospholipid-transporting ATPase; flippase; phospholipid-translocating ATPase): H2O [inside] + ATP [inside] + 1-(15Z-tetracosenoyl)-2-(9Z,12Z-octadecadienoyl)-sn-glycero-3-phosphoethanolamine [inside] = ADP [inside] + Phosphate [inside] + H+ [inside] + 1-(15Z-tetracosenoyl)-2-(9Z,12Z-octadecadienoyl)-sn-glycero-3-phosphoethanolamine [outside]
